MNXR199041: teichoic acid glycerol-phosphate primase

Reaction: CMP (MNXM1103302) + 4-O-[(2R)-1-Glycerophospho]-N-acetyl-beta-D-mannosaminyl-(1->4)-N-acetyl-alpha-D-glucosaminyl-diphospho-ditrans,octacis-undecaprenol (MNXM1566016) = N-Acetyl-beta-D-mannosaminyl-(1->4)-N-acetyl-alpha-D-glucosaminyl-diphospho-ditrans,octacis-undecaprenol (MNXM1368943) + CDP-glycerol (MNXM740148)
Not balanced or not checked.
Compounds:
- CMP (MNXM1103302; chebi:60377), C9H12N3O8P, charge -2, SMILES NC1=NC(=O)N([C@@H]2O[C@H](COP(=O)([O-])[O-])[C@@H](O)[C@H]2O)C=C1
- 4-O-[(2R)-1-Glycerophospho]-N-acetyl-beta-D-mannosaminyl-(1->4)-N-acetyl-alpha-D-glucosaminyl-diphospho-ditrans,octacis-undecaprenol (MNXM1566016; keggG:G13165)
- N-Acetyl-beta-D-mannosaminyl-(1->4)-N-acetyl-alpha-D-glucosaminyl-diphospho-ditrans,octacis-undecaprenol (MNXM1368943; keggG:G00177)
- CDP-glycerol (MNXM740148; chebi:58311), C12H19N3O13P2, charge -2, SMILES NC1=NC(=O)N([C@@H]2O[C@H](COP(=O)([O-])OP(=O)([O-])OC[C@H](O)CO)[C@@H](O)[C@H]2O)C=C1
EC numbers: 2.7.8.44 (teichoic acid glycerol-phosphate primase)

The same reaction in each source database:
- KEGG R12860: CDP-glycerol + N-Acetyl-beta-D-mannosaminyl-(1->4)-N-acetyl-alpha-D-glucosaminyl-diphospho-ditrans,octacis-undecaprenol <=> CMP + 4-O-[(2R)-1-Glycerophospho]-N-acetyl-beta-D-mannosaminyl-(1->4)-N-acetyl-alpha-D-glucosaminyl-diphospho-ditrans,octacis-undecaprenol
